neocuproine
Homo sapiens, Comparative Toxicogenomics Database, MeSH C002701

Interactions in context:
- neocuproine inhibits the reaction [[cupric chloride co-treated with di(2-picolyl)amine-3(bromoacetyl)coumarin] results in increased expression of BAX protein] (PMID 29803612)
- neocuproine inhibits the reaction [[cupric chloride co-treated with di(2-picolyl)amine-3(bromoacetyl)coumarin] results in increased activity of CASP3 protein] (PMID 29803612)
- [Copper binds to neocuproine] which results in increased phosphorylation of EGFR protein (PMID 18346929)
- [neocuproine affects the abundance of Copper] inhibits the reaction [TNF protein results in increased expression of ICAM1 mRNA] (PMID 12633744)
- [neocuproine affects the abundance of Copper] inhibits the reaction [TNF protein results in increased expression of ICAM1 protein] (PMID 12633744)
- [neocuproine affects the abundance of Copper] inhibits the reaction [TNF protein results in increased expression of SELE mRNA] (PMID 12633744)
- [neocuproine affects the abundance of Copper] inhibits the reaction [TNF protein results in increased expression of SELE protein] (PMID 12633744)
- [neocuproine affects the abundance of Copper] inhibits the reaction [TNF protein results in increased activity of SP1 protein] (PMID 12633744)
- [neocuproine affects the abundance of Copper] inhibits the reaction [TNF protein results in increased expression of VCAM1 mRNA] (PMID 12633744)
- [neocuproine affects the abundance of Copper] inhibits the reaction [TNF protein results in increased expression of VCAM1 protein] (PMID 12633744)
- neocuproine inhibits the reaction [[cupric chloride co-treated with di(2-picolyl)amine-3(bromoacetyl)coumarin] results in increased expression of TP53 protein] (PMID 29803612)

Effects on cell and tissue processes:
- neocuproine inhibits the reaction [[cupric chloride co-treated with di(2-picolyl)amine-3(bromoacetyl)coumarin] results in increased apoptotic DNA fragmentation], in Lymphocytes (PMID 29803612)
- neocuproine inhibits the reaction [[cupric chloride co-treated with di(2-picolyl)amine-3(bromoacetyl)coumarin] results in increased apoptotic process], in Lymphocytes (PMID 29803612)
- neocuproine inhibits the reaction [[cupric chloride co-treated with di(2-picolyl)amine-3(bromoacetyl)coumarin] results in decreased cell population proliferation], in MCF-7 Cells (PMID 29803612)
- neocuproine inhibits the reaction [[cupric chloride co-treated with di(2-picolyl)amine-3(bromoacetyl)coumarin] results in decreased cell population proliferation], in HCT116 Cells (PMID 29803612)
- neocuproine inhibits the reaction [[cupric chloride co-treated with di(2-picolyl)amine-3(bromoacetyl)coumarin] results in decreased cell population proliferation], in Lymphocytes (PMID 29803612)
- neocuproine inhibits the reaction [[cupric chloride co-treated with di(2-picolyl)amine-3(bromoacetyl)coumarin] results in increased cellular response to DNA damage stimulus], in Lymphocytes (PMID 29803612)
- neocuproine inhibits the reaction [[cupric chloride co-treated with di(2-picolyl)amine-3(bromoacetyl)coumarin] results in increased lipid catabolic process], in Lymphocytes (PMID 29803612)
- neocuproine inhibits the reaction [[cupric chloride co-treated with di(2-picolyl)amine-3(bromoacetyl)coumarin] affects plasma membrane organization], in Lymphocytes (PMID 29803612)
- neocuproine inhibits the reaction [[cupric chloride co-treated with di(2-picolyl)amine-3(bromoacetyl)coumarin] results in increased protein oxidation], in Lymphocytes (PMID 29803612)
- neocuproine inhibits the reaction [[cupric chloride co-treated with di(2-picolyl)amine-3(bromoacetyl)coumarin] results in increased reactive oxygen species biosynthetic process], in Lymphocytes (PMID 29803612)
- neocuproine inhibits the reaction [[cupric chloride co-treated with di(2-picolyl)amine-3(bromoacetyl)coumarin] affects regulation of mitochondrial membrane potential], in Lymphocytes (PMID 29803612)
- neocuproine inhibits the reaction [[cupric chloride co-treated with di(2-picolyl)amine-3(bromoacetyl)coumarin] results in increased superoxide anion generation], in Lymphocytes (PMID 29803612)
